BLM10 (SGD:S000001887)
GO-CAM causal activity model. Organism: Saccharomyces cerevisiae S288C.

Annotated activities:
- BLM10 acts in proteasome storage granule assembly [mutant phenotype: PMID 23982732]
- BLM10 acts in proteasome assembly [genetic interaction: PMID 17911101]
- BLM10 acts in regulation of proteasomal protein catabolic process [direct assay: PMID 22025621]
- BLM10 acts in proteasome core complex import into nucleus [mutant phenotype: PMID 23982732]
- BLM10 has peptidase activator activity [direct assay: PMID 22025621]
- BLM10 has proteasome binding [mutant phenotype: PMID 22025621]
Other statements:
- BLM10 (located in nucleus) [direct assay: PMID 12973301]
- BLM10 (located in proteasome storage granule) [direct assay: PMID 23982732]